Pathway figure: Oxidative Stress-Related Mechanisms in SARS-CoV-2 Infections
Paper: Oxidative Stress-Related Mechanisms in SARS-CoV-2 Infections. Joanna Wieczfinska, et al. Oxid Med Cell Longev. 2022;2022:5589089. PMC8906126, F5
Automatic matches of the figure's words to Homo sapiens gene names (unchecked): RTN1, ZFYVE9, RTN4, SPECC1, NFKB1, IL6, TNF, CYBB

Caption: Chosen features of ROS/RNS metabolism during the COVID-19 in comparison to other viral infections. Nox 2, as the reactive oxygen species source, has been reported to be increased in COVID-19 patients [], and, hydroxychloroquine (HCQ), the antimalarial drug, was demonstrated to inhibit Nox2 activity []. Nox increased activity is also a common feature of EBV and influenza virus infection, and Nox2 inhibition in IV infection lowers viral burden. On the basis of feedback, viruses (HRSV, HRV, and SeV), cause ROS induction via Nox2 [, –, ]. In serum of COVD-19 patients, inflammatory cytokines (TNF-α and IL-6) were increased, possibly taking part in the initiation of mitochondrial ROS production [, ] (thick grey lines). Coronavirus SARS-CoV-2 protease–3CLpro has been shown to act through mitochondrial ROS, inducing NF-κB signal transduction pathway []. This pathway is closely related to many other viral infections, e.g., SeV, HRV, IV, and SARS-Cov (via S protein) [–, ]. The latter virus, by induction of ROS, and subsequent generation of oxidized phospholipids, may not only modulate the severity of acute lung injury but also directly induce inflammatory cytokine production in macrophages [] (black, dotted line). Mitochondria are proved to be important ROS source in rubella and HBV infection [, ], as they induce ROS production, either directly, or via viral N protein (in case of rubella, black thick lines).
